Biosynthesis of heme/ siroheme

Organism: Bacillus subtilis 168
Source: SubtiWiki functional category

Parent categories: Metabolism > Additional metabolic pathways > Biosynthesis of cofactors

Genes and their functions:
- ctaA (BSU_14870): heme biosynthesis
   product: heme A synthase
   EC: 1.3.-.-
   reaction: heme A synthesis from protoheme IX (heme B)
   cofactors: heme B
   localization: cell membrane (according to Swiss-Prot)
- ctaB (BSU_14880): heme biosynthesis
   product: heme O synthase (major enzyme)
   EC: 2.5.1.-
   reaction: (2E,6E)-farnesyl diphosphate + H2O + heme b => diphosphate + Fe(II)-heme o (according to UniProt)
   localization: cell membrane (according to Swiss-Prot)
- ctaO (BSU_12080): heme biosynthesis
   product: heme O synthase (minor enzyme)
   reaction: (2E,6E)-farnesyl diphosphate + H2O + heme b => diphosphate + Fe(II)-heme o (according to UniProt)
   localization: cell membrane (according to Swiss-Prot)
- gsaB (BSU_08710): biosynthesis of heme, modification of efp
   product: glutamate-1-semialdehyde aminotransferase
   EC: 5.4.3.8
   reaction: (S)-4-amino-5-oxopentanoate => 5-aminolevulinate (according to UniProt)
   cofactors: pyridoxal phosphate (attached to Lys-267) (according to UniProt)
   modification: pyridoxal phosphate attached to Lys-267 (according to UniProt)
   localization: cytoplasm (according to Swiss-Prot)
- hemA (BSU_28170): porphyrin biosynthesis
   product: glutamyl-tRNA reductase
   EC: 1.2.1.70
   reaction: (S)-4-amino-5-oxopentanoate + NADP+ + tRNAGlu => H+ + L-glutamyl-tRNAGlu + NADPH (according to UniProt)
- hemB (BSU_28130): heme biosynthesis
   product: porphobilinogen synthase
   EC: 4.2.1.24
   reaction: 2 5-aminolevulinate => porphobilinogen + 2 H2O (according to UniProt)
   cofactors: zinc
   modification: phosphorylated on Arg-217 [PMID 22517742]
   localization: cytoplasm (according to Swiss-Prot)
- hemC (BSU_28150): heme biosynthesis
   product: hydroxymethylbilane synthase
   EC: 2.5.1.61
   reaction: H2O + 4 porphobilinogen => hydroxymethylbilane + 4 NH4+ (according to UniProt)
- hemD (BSU_28140): heme biosynthesis
   product: uroporphyrinogen-III synthase
   EC: 4.2.1.75
   reaction: hydroxymethylbilane => H2O + uroporphyrinogen III (according to UniProt)
- hemE (BSU_10120): heme biosynthesis
   product: uroporphyrinogen decarboxylase (uroporphyrinogen III)
   EC: 4.1.1.37
   reaction: 4 H+ + uroporphyrinogen III => 4 CO2 + coproporphyrinogen III (according to UniProt)
   localization: cytoplasm (according to Swiss-Prot)
- hemH (BSU_10130): biosynthesis of heme
   product: coproporphyrin ferrochelatase
   EC: 4.99.1.1
   reaction: coproporphyrin => coproheme [PMID 25646457]; 2 H+ + heme b => Fe2+ + protoporphyrin IX (according to UniProt)
   localization: cytoplasm (according to Swiss-Prot)
- hemL (BSU_28120): heme biosynthesis
   product: glutamate-1-semialdehyde aminotransferase
   EC: 5.4.3.8
   reaction: (S)-4-amino-5-oxopentanoate => 5-aminolevulinate (according to UniProt)
   cofactors: PLP (according to UniProt)
- hemN (BSU_25500): heme biosynthesis
   product: anaerobic coproporphyrinogen III oxidase
   cofactors: Fe-S cluster [PMID 29292548]; SAM (according to UniProt)
- hemQ: biosynthesis of heme
- hemX (BSU_28160): heme biosynthesis
   product: regulatory protein, protease?
- hemY (BSU_10140): biosynthesis of heme
   product: coproporphyrinogen oxidase
   EC: 1.3.3.4
   reaction: coproporphyrinogen => coproporphyrin [PMID 25646457]; 3 O2 + protoporphyrinogen IX => 3 H2O2 + protoporphyrin IX (according to UniProt)
   cofactors: FAD [PMID 37102418]
   localization: cell membrane (peripheral) [PMID 7928957]
- hemZ (BSU_09840): heme biosynthesis
   product: coproporphyrinogen III oxidase
   cofactors: Fe-S cluster [PMID 29292548]
- sirB (BSU_15620): siroheme biosynthesis, sulfite reduction
   product: sirohydrochlorin ferrochelatase
   reaction: insertion of Fe2+ into the substrate sirohydrochlorin (SHC) in siroheme biosynthesis [PMID 30778451]; 2 H+ + siroheme => Fe2+ + sirohydrochlorin (according to UniProt)
- ylnD (BSU_15610): siroheme biosynthesis , sulfite reduction
   product: probable uroporphyrin-III C-methyltransferase
   EC: 2.1.1.107
   reaction: 2 S-adenosyl-L-methionine + uroporphyrinogen III => H+ + precorrin-2 + 2 S-adenosyl-L-homocysteine (according to UniProt)
- ylnF (BSU_15630): siroheme biosynthesis , sulfite reduction
   product: probably precorrin-2 dehydrogenase
   reaction: NAD+ + precorrin-2 => 2 H+ + NADH + sirohydrochlorin (according to UniProt)
- ytpQ (BSU_29830): biosynthesis of heme b under anaerobic conditions
   product: putative alternative coproporphyrinogen III oxidase
   reaction: coproporphyrinogen III => coproporphyrin III [PMID 38544863]
